# JAK2 (Janus kinase 2)

Organism: Homo sapiens
Source: Phospho.ELM

Substrates and sites (9):
- STAT3 (signal transducer and activator of transcription 3): Y705 PEADPGSAAPYLKTKFICVTP; PMID 9582023
- GHR (growth hormone receptor): Y332 VNTILAIHDSYKPEFHSDDSW; Y487 NPSSLSNIDFYAQVSDITPAG; PMID 9121492
- STAT1 (signal transducer and activator of transcription 1): Y701 MELDGPKGTGYIKTELISVSE; PMID 11438544, 14978237
- EPOR (erythropoietin receptor): Y368 PVGSEHAQDTYLVLDKWLLPR; PMID 10579919
- ENSP00000352232: Y439 ESNDRLSQGAYGGLSDRPSAS; Y494 TGTVHPLSAPYPPLDTPETAT; PMID 12551917
- JAK2 (Janus kinase 2): Y1007 LTKVLPQDKEYYKVKEPGESP; Y1008 TKVLPQDKEYYKVKEPGESPI; PMID 9111318, 11818507
- CTLA4 (cytotoxic T-lymphocyte associated protein 4): Y201 KKRSPLTTGVYVKMPPTEPEC; PMID 10842319
- STAT5A (signal transducer and activator of transcription 5A): Y694 TPVLAKAVDGYVKPQIKQVVP; PMID 11641791
- CCR2 (C-C motif chemokine receptor 2): Y139 FFIILLTIDRYLAIVHAVFAL; PMID 9670957
